Reaction catalysed:
- cytidine 5'-diphosphoramidate + ATP = cytidine 3'-phospho-5'-diphosphoramidate + ADP + H(+)
Rhea reactions: cytidine 5'-diphosphoramidate + ATP = cytidine 3'-phospho-5'-diphosphoramidate + ADP + H(+) (RHEA:57316)
Pathways recorded on its proteins:
- Capsule biogenesis; capsule polysaccharide biosynthesis (1)

Swiss-Prot proteins (1 in 1 organisms):
- Campylobacter jejuni subsp. jejuni serotype O:2 (strain ATCC 700819 / NCTC 11168): Cj1415c (Q0P8J9)

This is EC 2.7.1.224, cytidine diphosphoramidate kinase.
Class: Transferases (EC 2.-.-.-) > Transferring phosphorus-containing groups (EC 2.7.-.-) > Phosphotransferases with an alcohol group as acceptor (EC 2.7.1.-)
Comments:
- The enzyme, characterized from the bacterium Campylobacter jejuni, is involved in formation of a unique O-methyl phosphoramidate modification on specific sugar residues within the bacterium’s capsular polysaccharides.
